Piroxicam
Rattus norvegicus, Comparative Toxicogenomics Database, MeSH D010894

Piroxicam results in increased expression of protein:
- Gstt1 (PMID 9729437)
- Mpo (PMID 16080005)

Piroxicam results in decreased activity of protein:
- Ptgs1, Ptgs2 (PMID 9258749)

Piroxicam results in decreased activity of:
- Mpo (PMID 11996850)

Piroxicam results in increased activity of protein:
- Mpo (PMID 15309881)

Interactions in context:
- Piroxicam inhibits the reaction [Azoxymethane results in decreased expression of CDKN1B protein] (PMID 12189186)
- Piroxicam inhibits the reaction [Azoxymethane results in decreased expression of CDKN2A mRNA] (PMID 12189186)
- Piroxicam inhibits the reaction [Azoxymethane results in decreased expression of CDKN2A protein] (PMID 12189186)
- Piroxicam promotes the reaction [Hydrochloric Acid results in increased expression of EGFR protein] (PMID 15309881)
- Pantoprazole inhibits the reaction [Piroxicam results in increased expression of MPO protein] (PMID 16080005)
- Piroxicam inhibits the reaction [Azoxymethane results in increased expression of MYC mRNA] (PMID 12189186)
- Piroxicam inhibits the reaction [Azoxymethane results in increased expression of MYC protein] (PMID 12189186)
- [Hydrochloric Acid co-treated with Piroxicam] results in increased expression of PTGS2 mRNA (PMID 15309881)
- Piroxicam promotes the reaction [L 748706 results in decreased activity of PTGS2 protein] (PMID 15878914)
- Piroxicam inhibits the reaction [SLC22A6 protein results in increased uptake of ochratoxin A] (PMID 10336520)
- Piroxicam inhibits the reaction [SLC22A8 protein results in increased uptake of estrone sulfate] (PMID 10224140)
- Piroxicam promotes the reaction [Hydrochloric Acid results in increased expression of TGFA protein] (PMID 15309881)
